A compound

Properties:
* Formula: C22H21ClN2O7
* Exact mass: 460.1037
* Mol weight: 460.8643

The compound described above: Anhydrochlortetracycline
KEGG compound C18297
Also called: Anhydro-7-chlorotetracycline

Cross-references:
* PubChem: 103061479
* ChEBI: 81648
